PDE1A (phosphodiesterase 1A, calmodulin-dependent)
Signalling relations curated in SPIKE. Organism: Homo sapiens.

Interacts with: HTT (IP) [PMID 16713569]